MNXR130341: reaction in the MetaNetX namespace

Reaction: Amikacin phosphate + ADP = ATP + amikacin
Not balanced or not checked.
Compounds:
- Amikacin phosphate (MNXM166998; sabiorkM:26305)
- ADP (MNXM40333; chebi:456216), C10H12N5O10P2, charge -3, SMILES NC1=NC=NC2=C1N=CN2[C@@H]1O[C@H](COP(=O)([O-])OP(=O)([O-])[O-])[C@@H](O)[C@H]1O
- ATP (MNXM3; chebi:30616), C10H12N5O13P3, charge -4, SMILES NC1=NC=NC2=C1N=CN2[C@@H]1O[C@H](COP(=O)([O-])OP(=O)([O-])OP(=O)([O-])[O-])[C@@H](O)[C@H]1O
- amikacin (MNXM94423; chebi:84739), C22H47N5O13, charge 4, SMILES [NH3+]CC[C@H](O)C(=O)N[C@@H]1C[C@H]([NH3+])[C@@H](O[C@H]2O[C@H](C[NH3+])[C@@H](O)[C@H](O)[C@H]2O)[C@H](O)[C@H]1O[C@H]1O[C@H](CO)[C@@H](O)[C@H]([NH3+])[C@H]1O
EC numbers: 2.7.1

The same reaction in each source database:
- SABIO-RK 11243: ATP + Amikacin = ADP + Amikacin phosphate
